A human signalling or metabolic network element (an asterisk marks a variant)

Definition:
ATR -> CHEK1 -> WEE1 -| (CCNB+CDK1)

Steps:
(1) ATR activates CHEK1.
(2) CHEK1 activates WEE1.
(3) WEE1 inhibits (CCNB+CDK1) ((CCNB1, CCNB2, CCNB3)+CDK1).

Genes:
* ATR; ATR serine/threonine kinase (GeneID 545)
* CHEK1; checkpoint kinase 1 (GeneID 1111)
* WEE1; WEE1 G2 checkpoint kinase (GeneID 7465)
* CCNB1; cyclin B1 (GeneID 891)
* CCNB2; cyclin B2 (GeneID 9133)
* CCNB3; cyclin B3 (GeneID 85417)
* CDK1; cyclin dependent kinase 1 (GeneID 983)

The network described above: WEE1-Cell cycle G2/M
KEGG network element N00459, Homo sapiens
Type: Reference

Network maps:
* Human immunodeficiency virus 1 (HIV-1) (nt06161)

Pathways:
* Cell cycle (hsa04110)

References:
* Rhind N and Russell P. Signaling pathways that regulate cell division. Cold Spring Harb Perspect Biol 4:a005942 (2012) doi:10.1101/cshperspect.a005942
* Shaltiel IA et al. The same, only different - DNA damage checkpoints and their reversal throughout the cell cycle. J Cell Sci 128:607-20 (2015) doi:10.1242/jcs.163766
* Wang Y et al. Centrosome-associated regulators of the G(2)/M checkpoint as targets for cancer therapy. Mol Cancer 8:8 (2009) doi:10.1186/1476-4598-8-8
* Matheson CJ et al. Targeting WEE1 Kinase in Cancer. Trends Pharmacol Sci 37:872-881 (2016) doi:10.1016/j.tips.2016.06.006
